SCF(TBL1)
Type: complex
Organism: Homo sapiens
Identifier: SIGNOR-C533
Members: TBL1X, APC, SKP1, SIAH1, PUF60

Curated causal relations that act on it:
1. APC (Adenomatous polyposis coli protein) is a component of SCF(TBL1) (complex).
  Evidence (PMID 20181957; Homo sapiens, HEK-293 cell): Upon UV-induced DNA damage, beta-catenin is recruited for polyubiquitination and subsequent proteasomal degradation by a unique, p53-induced SCF-like complex (SCF(TBL1)), comprised of Siah-1, Siah-1-interacting protein (SIP), Skp1, transducin beta-like 1 (TBL1), and adenomatous polyposis coli (APC).
2. PUF60 (Poly(U)-binding-splicing factor PUF60) is a component of SCF(TBL1) (complex).
  Evidence (PMID 20181957; Homo sapiens, HEK-293 cell): Upon UV-induced DNA damage, beta-catenin is recruited for polyubiquitination and subsequent proteasomal degradation by a unique, p53-induced SCF-like complex (SCF(TBL1)), comprised of Siah-1, Siah-1-interacting protein (SIP), Skp1, transducin beta-like 1 (TBL1), and adenomatous polyposis coli (APC).
3. SIAH1 (E3 ubiquitin-protein ligase SIAH1) is a component of SCF(TBL1) (complex).
  Evidence (PMID 20181957; Homo sapiens, HEK-293 cell): Upon UV-induced DNA damage, beta-catenin is recruited for polyubiquitination and subsequent proteasomal degradation by a unique, p53-induced SCF-like complex (SCF(TBL1)), comprised of Siah-1, Siah-1-interacting protein (SIP), Skp1, transducin beta-like 1 (TBL1), and adenomatous polyposis coli (APC).
4. SKP1 (S-phase kinase-associated protein 1) is a component of SCF(TBL1) (complex).
  Evidence (PMID 20181957; Homo sapiens, HEK-293 cell): Upon UV-induced DNA damage, beta-catenin is recruited for polyubiquitination and subsequent proteasomal degradation by a unique, p53-induced SCF-like complex (SCF(TBL1)), comprised of Siah-1, Siah-1-interacting protein (SIP), Skp1, transducin beta-like 1 (TBL1), and adenomatous polyposis coli (APC).
5. TBL1X (F-box-like/WD repeat-containing protein TBL1X) is a component of SCF(TBL1) (complex).
  Evidence (PMID 20181957; Homo sapiens, HEK-293 cell): Upon UV-induced DNA damage, beta-catenin is recruited for polyubiquitination and subsequent proteasomal degradation by a unique, p53-induced SCF-like complex (SCF(TBL1)), comprised of Siah-1, Siah-1-interacting protein (SIP), Skp1, transducin beta-like 1 (TBL1), and adenomatous polyposis coli (APC).